Bicd2 (MGI:MGI:1924145)
Organism: Mus musculus
Type: Gene Ontology causal activity model

Annotated activities:
- Bicd2 acts causally upstream of or within microtubule-based movement [direct assay: PMID 11483508]
- Bicd2 has protein binding; input Dctn2 [physical interaction: PMID 11483508]
Other statements:
- Bicd2 (located in Golgi apparatus) [direct assay: PMID 11483508]